Organism: Homo sapiens
Source: CORUM
Cell line: HEK 293 cells
Purification: bioluminescence resonance energy transfer; coimmunoprecipitation
Reference: PMID 15566403

Subunits (2):
- ADRA2A (adrenoceptor alpha 2A): Alpha-2A adrenergic receptor
- OPRD1 (opioid receptor delta 1): Delta-type opioid receptor

Complex: ADRA2A-OPRD1 complex
Synonyms: Alpha-2A adrenergic receptor - delta opioid receptor heterodimer
Functions: G protein-coupled receptor signaling pathway; neuron projection development; G protein-coupled opioid receptor signaling pathway; adrenergic receptor signaling pathway
